Caption: The network of the cellular thiol redox system in multicellular eukaryotes. Glutathione (GSH) is synthesized in the cytosol via the de novo pathway (green box). The GSH salvage pathway (light blue boxes) occurs intracellularly via the reduction of GSSG by glutathione reductase (GR), and extracellularly through γ-glutamyl transferase (γ-GT) mediated degradation of exogenous GSH. The γ-GT activity generates cysteinylglycine (CysGly) and a gamma-glutamyl amino acid (γ-Glu-AA). CysGly is hydrolyzed by dipeptidases (DP) with the released cysteine (Cys) and glycine (Gly), which are taken up by peptide transporters (Pept) and become available for de novo GSH synthesis. The transsulfuration pathway provides an alternate source of cysteine via methionine. GSH is utilized by several major GSH-dependent enzymes; glutathione peroxidases (GPx) to reduce hydroperoxides; glutathione S-transferases (GST) to detoxify xenobiotic compounds by the formation of GSH conjugates (GS-x). These GSH-conjugates, and GSSG, can be exported from the cell via multidrug resistance proteins (MRP). Glutaredoxins (Grx) are primarily responsible for the de-glutathionylation of cysteine residues (PS-SG) present on proteins (P) and they can also reduce protein disulfide bonds, providing a backup for the thioredoxin system (not depicted in figure). The NADPH-dependent thioredoxin system (Trx/TrxR) functions by providing reducing equivalents for peroxiredoxins (Prx).
Paper: The glutathione system and the related thiol network in Caenorhabditis elegans. Gavin Douglas Ferguson, et al. Redox Biol. 2019 Jun;24:101171. PMC6429583, F1
Pathway figure: Network of the cellular thiol redox system in multicellular eukaryotes
